# Cyclic AMP-dependent transcription factor ATF-5 (gene ATF5, UniProt Q9Y2D1, HMDBP08115, locus 19q13.3); also called Activating transcription factor 5, Transcription factor ATFx, cAMP-dependent transcription factor ATF-5

Organism: Homo sapiens
Location: Nucleus; Cytoplasm
General function: Involved in sequence-specific DNA binding transcription factor activity
Specific function: Transcriptional activator which binds the cAMP response element (CRE) (consensus:5'-GTGACGT[AC][AG]-3'), a sequence present in many viral and cellular promoters and blocks the differentiation of neuroprogenitor cells into neurons. Its transcriptional activity is enhanced by CCND3 and slightly inhibited by CDK4
Domains: bZIP_1 (PF00170)

## Associated metabolites
Cyclic AMP

## Gene Ontology
Function: protein dimerization activity; sequence-specific dna binding transcription factor activity; sequence-specific dna binding; dna binding; nucleic acid binding; protein binding; binding
Process: regulation of gene expression; regulation of transcription; regulation of transcription, dna-dependent; regulation of macromolecule metabolic process; regulation of metabolic process; regulation of biological process; biological regulation

## References
PMID 14702039, PMID 15489334, PMID 15057824, PMID 10373550, PMID 15221005, PMID 11087824, PMID 15358120